cytochrome-C-red (cpd16162) in ModelSEED biochemistry

Formed in:
- 3 H+ [inside] + Menaquinol [inside] + cytochrome-C-ox [inside] <=> 3 H+ [outside] + mql7 [inside] + cytochrome-C-red [inside] (rxn11150)
Consumed in:
- 0.5 O2 [inside] + 4 H+ [inside] + cytochrome-C-red [inside] <=> H2O [inside] + 4 H+ [outside] + cytochrome-C-ox [inside] (rxn11082)